Type: protein
Organism: Homo sapiens

Curated causal relations that act on it:
- PIM1 (Serine/threonine-protein kinase pim-1) acts, with unknown effect, on [this protein] by phosphorylation at Ser214 (RKHKSSKsNEGSDSE), Ser212 (KKRKHKSsKSNEGSD).
  Evidence (PMID 10931201; in vitro): PAP-1 was phosphorylated in vitro by Pim-1, but not a kinase-negative Pim-1 mutant. The two serine residues of PAP-1 at amino acids 204 and 206 near the C-terminus were phosphorylated by Pim-1. PAP-1 is thus thought to be a target protein for Pim-1 kinase.

Regulated entity: RP9
Identifier: Q8TA86
Protein name: Retinitis pigmentosa 9 protein